SynGO synapse annotation of Rpl14
Organism: Mus musculus
Type: Gene Ontology causal activity model
Rationale: 18/5/2018 Pim rule: NAS_CPLX_1 rationale: Ribosomes are present in the axonal compartment (Fig.1, RL22 used as marker protein using the RiboTag mouse line; electron and fluorescence microscopy) and protein translation is shown to occur in this compartment (PMID:27321671). RL14 is a generally accepted constituent of the ribosome. No functions of RL14 are known independent from the ribosomal complex. Inference to term "ribosome (GO:0005840)" part_of "presynapse (GO:0098793)" is trivial. C_ref CC: SynGO ID #1681 ("presynaptic ribosome") P_inf CC: SynGO ID #3142 P_inf CC additional: - Bayes et al.(2012), PMID:23071613, TableS1, prep:psd - Collins et al.(2006), PMID:16635246, consensus, prep:psd - Distler et al.(2014), PMID:25211037, Table S1, prep:synapse Complex membership: RL14 protein is a fixed member of the 60S ribosomal subunit complex. - Shown in crystal structure (PMID:28138070, see Fig.1, name: el14) - GO annotations to "structural constituent of ribosome (GO:0003735)" (ISO and IEA). Experimental description: "In-depth protein profiling of the postsynaptic density from mouse hippocampus using data-independent acquisition proteomics."

Annotated activities:
1. activity of Rpl14 [PMID 25211037]
   occurs in: ribosome (part of presynapse) [PMID 25211037]

Gene products: Rpl14